Reaction: N-acetyl-L-tyrosine (MNXM63521) [side 1] = N-acetyl-L-tyrosine (MNXM63521) [side 2]
Mass and charge balanced. Transport between compartments.
Compounds:
- N-acetyl-L-tyrosine (MNXM63521; chebi:21563), C11H13NO4, charge 0, SMILES CC(=O)N[C@@H](CC1=CC=C(O)C=C1)C(=O)O

The same reaction in each source database:
- BiGG: N-Acetyl-Tyrosine [cytosol] = N-Acetyl-Tyrosine [mitochondrion]
- BiGG: N-Acetyl-Tyrosine [extracellular] = N-Acetyl-Tyrosine [cytosol]
- BiGG: N-Acetyl-Tyrosine [model boundary] = N-Acetyl-Tyrosine [extracellular]
- VMH: N-Acetyl-Tyrosine [mitochondrion] => N-Acetyl-Tyrosine [cytosol]
- VMH: N-Acetyl-Tyrosine [cytosol] => N-Acetyl-Tyrosine [extracellular]

Names: Transport of N-Acetyl-Tyrosine into Cytosol; Secretion of N-Acetyl-Tyrosine; Exchange of N-Acetyl-Tyrosine

Source identifiers: BiGG ACTYRtc, BiGG ACTYRte, BiGG EX_actyr_e, VMH ACTYRtc, VMH ACTYRte
MetaNetX MNXR154413
